Pathway figure: Endophytes in Lignin Valorization: A Novel Approach
Paper: Endophytes in Lignin Valorization: A Novel Approach. Aroosa Jan Mattoo, et al. Front Bioeng Biotechnol. 2022;10:895414. PMC9343868, F6

Caption: Overview of various pathways involved in selective degradation of lignin into desired valuable products. (A) Key route to synthesize microbial lipids, with ergosterol as an example via TCA cycle. (B) Vannilin biosynthesis through lignin degradation to monomeric units. (C) Vannilin biosynthesis through degradation of ferulic acid. (D) Highlights of the multiple pathways in formation of polyhydroxyalkanoates where acetyl CoA acts as the main player. (E) Key reactions involved in cis-cis muconic acid formation. Where TCA, Tricarboxylic acid; β-KAP, β-ketoadipate pathway.
